Pathway figure: F igure  7.—
Paper: A Systematic High-Throughput Screen of a Yeast Deletion Collection for Mutants Defective in PHO5 Regulation. Sidong Huang, et al. Genetics. 2005 Apr;169(4):1859-1871. PMC1360160, F7
Candidate Homo sapiens genes, from OCR of the figure and alias matching: TADA3, HSPA9, CHMP3, GPT, ADA2, TBCE

Caption: The PHO pathway might be networked with other cellular signaling pathways that are important for cell survival. Genes required for efficient PHO5 induction under no-phosphate conditions are boxed on the left next to the known PHO pathway, whereas genes required for PHO5 repression under high-phosphate conditions are boxed on the right. Regulation of adenosine nucleotides might have an effect on the PHO pathway by acting upstream of PHO81, while the other processes seem to contribute to PHO5 regulation at levels of transcription and other processes downstream of PHO4.
